ITPR3: pathway-derived functional interactions
Reactome functional interaction network. Organism: Homo sapiens.

ITPR3 acts on [catalysis] STIM1.
ITPR3 is acted on by [activation] PRKACA, PRKACB, PRKACG.
ITPR3 is functionally linked, without direction, to [same complex, same reaction, shared input] AHCYL1.
ITPR3 is functionally linked, without direction, to [same reaction] ITPR1, ITPR2.